Hydrogen sulfide biosynthesis in Picosynechococcus sp. (strain ATCC 27264 / PCC 7002 / PR-6) (Agmenellum quadruplicatum)

Class: Sulfur metabolism

Sub-pathway: sulfite from sulfate
Step 1 of 3: Sulfate adenylyltransferase, gene sat (SYNPCC7002_A1344), UniProt B1XLP7, EC 2.7.7.4
  sulfate + ATP + H(+) = adenosine 5'-phosphosulfate + diphosphate [RHEA:18133]
  Evidence for the pathway: by sequence model
Step 2 of 3: Adenylyl-sulfate kinase, gene cysC (SYNPCC7002_A1494), UniProt B1XN05, EC 2.7.1.25
  adenosine 5'-phosphosulfate + ATP = 3'-phosphoadenylyl sulfate + ADP + H(+) [RHEA:24152]
  Function: Catalyzes the synthesis of activated sulfate.
  Evidence for the pathway: by sequence model
Step 3 of 3: Phosphoadenosine 5'-phosphosulfate reductase, gene cysH (SYNPCC7002_A1497), UniProt B1XN08, EC 1.8.4.8
  [thioredoxin]-disulfide + sulfite + adenosine 3',5'-bisphosphate + 2 H(+) = [thioredoxin]-dithiol + 3'-phosphoadenylyl sulfate [RHEA:11724]
  Location: Cytoplasm
  Evidence for the pathway: by sequence model
